(R)-pantothenate biosynthesis in Campylobacter curvus (strain 525.92)

Class: Cofactor biosynthesis

Sub-pathway: (R)-pantoate from 3-methyl-2-oxobutanoate
Step 1 of 2: 3-methyl-2-oxobutanoate hydroxymethyltransferase, gene panB (Ccur92_13860), UniProt A7GZP8, EC 2.1.2.11
  (6R)-5,10-methylene-5,6,7,8-tetrahydrofolate + 3-methyl-2-oxobutanoate + H2O = 2-dehydropantoate + (6S)-5,6,7,8-tetrahydrofolate [RHEA:11824]
  Cofactors: Mg(2+)
  Location: Cytoplasm
  Evidence for the pathway: by sequence model

Sub-pathway: beta-alanine from L-aspartate
Step 1 of 1: Aspartate 1-decarboxylase, gene panD (Ccur92_18200), UniProt A7H0Y2, EC 4.1.1.11
  L-aspartate + H(+) = beta-alanine + CO2 [RHEA:19497]
  Cofactors: pyruvate
  Location: Cytoplasm
  Function: Catalyzes the pyruvoyl-dependent decarboxylation of aspartate to produce beta-alanine.
  Evidence for the pathway: by sequence model

Sub-pathway: (R)-pantothenate from (R)-pantoate and beta-alanine
Step 1 of 1: Pantothenate synthetase, gene panC (Ccur92_12870), UniProt A7GZE9, EC 6.3.2.1
  (R)-pantoate + beta-alanine + ATP = (R)-pantothenate + AMP + diphosphate + H(+) [RHEA:10912]
  Location: Cytoplasm
  Evidence for the pathway: by sequence model
